Serine acetyltransferase (cysE, b3607, UniProt P0A9D4); also called SAT

Organism: Escherichia coli K-12 MG1655
EC: 2.3.1.30
Location: Cytoplasm
General function: Involved in transferase activity
Specific function: Acetyl-CoA + L-serine = CoA + O-acetyl-L- serine

Reactions:
L-Serine + Acetyl-CoA => Coenzyme A + O-Acetylserine

Metabolites:
Acetyl-CoA; Coenzyme A; L-Serine; O-Acetylserine

Gene Ontology:
Component: cell part; cytoplasm; intracellular part
Function: acyltransferase activity; catalytic activity; O-acyltransferase activity; serine O-acetyltransferase activity; serine O-acyltransferase activity; transferase activity; transferase activity, transferring acyl groups; transferase activity, transferring acyl groups other than amino-acyl groups
Process: cellular amino acid and derivative metabolic process; cellular amino acid metabolic process; cellular metabolic process; cysteine biosynthetic process from serine; L-serine metabolic process; metabolic process; serine family amino acid metabolic process

References:
PMID 9278503, PMID 3309158, PMID 16738553, PMID 10617639, PMID 8041620, PMID 2108679, PMID 2125278